Organism: Escherichia coli K-12
EC: 2.7.1.4

Function:
Transcription. Catalyzes the phosphorylation of fructose to fructose-6- P. Has also low level glucokinase activity in vitro. Is not able to phosphorylate D-ribose, D-mannitol, D-sorbitol, inositol, and L-threonine.

Reactions catalysed:
D-Fructose + Adenosine triphosphate => β-D-fructofuranose 6-phosphate + Adenosine diphosphate + Hydrogen Ion

Enzyme or complex: manno(fructo)kinase (Fructokinase, mak, UniProt P23917)